Listeria monocytogenes 10403S: enzymatic reactions outside pathways, EC 2.1

Source: 10403s_RastCyc

Reactions:
- demethylmenaquinol-10 + S-adenosyl-L-methionine <=> H+ + menaquinol-10 + S-adenosyl-L-homocysteine (EC 2.1.1.163; RXN-9361)
   enzyme: 2-heptaprenyl-1,4-naphthoquinone methyltransferase (EC 2.1.1.-), encoded by LMRG_00320
- demethylmenaquinol-12 + S-adenosyl-L-methionine <=> menaquinol-12 + S-adenosyl-L-homocysteine + H+ (EC 2.1.1.163; RXN-9363)
   enzyme: 2-heptaprenyl-1,4-naphthoquinone methyltransferase (EC 2.1.1.-), encoded by LMRG_00320
- a demethylmenaquinone + S-adenosyl-L-methionine <=> a menaquinone + S-adenosyl-L-homocysteine + H+ (EC 2.1.1.163; RXN-11046)
   enzyme: 2-heptaprenyl-1,4-naphthoquinone methyltransferase (EC 2.1.1.-), encoded by LMRG_00320
- demethylmenaquinol-11 + S-adenosyl-L-methionine <=> menaquinol-11 + S-adenosyl-L-homocysteine + H+ (EC 2.1.1.163; RXN-9362)
   enzyme: 2-heptaprenyl-1,4-naphthoquinone methyltransferase (EC 2.1.1.-), encoded by LMRG_00320
- demethylmenaquinol-13 + S-adenosyl-L-methionine <=> menaquinol-13 + S-adenosyl-L-homocysteine + H+ (EC 2.1.1.163; RXN-9366)
   enzyme: 2-heptaprenyl-1,4-naphthoquinone methyltransferase (EC 2.1.1.-), encoded by LMRG_00320
- putrescine + carbamoyl-phosphate <=> H+ + phosphate + N-carbamoylputrescine (EC 2.1.3.6; PUTRESCINE-CARBAMOYLTRANSFERASE-RXN)
   enzyme: Putrescine carbamoyltransferase, encoded by arcB (LMRG_02465); evidence: experimental, PMID 21835877
- a DNA adenine + S-adenosyl-L-methionine <=> S-adenosyl-L-homocysteine + DNA-6-Methyl-Amino-Purines + H+ (EC 2.1.1.72; 2.1.1.72-RXN)
   enzyme: Type I restriction-modification system, DNA-methyltransferase subunit M (EC 2.1.1.72), encoded by LMRG_02576
   enzyme: Adenine-specific methyltransferase (EC 2.1.1.72), encoded by LMRG_01385
- a [protein]-L-cysteine + a DNA containing 6-O-methylguanine <=> a [protein]-S-methyl-L-cysteine + DNA (without 6-O-methylguanine) (EC 2.1.1.63; 2.1.1.63-RXN)
   enzyme: ADA regulatory protein / Methylated-DNA--protein-cysteine methyltransferase (EC 2.1.1.63), encoded by LMRG_01589, LMRG_02327
   enzyme: FIG000328: Methylated-DNA--protein-cysteine methyltransferase (EC 2.1.1.63), encoded by LMRG_01590, LMRG_02096
- S-adenosyl-L-methionine + cytidine1402 in 16S rRNA <=> S-adenosyl-L-homocysteine + 2'-O-methylcytidine1402 in 16S rRNA + H+ (EC 2.1.1.198; RXN-11637)
   enzyme: Tetrapyrrole (Corrin-Porphyrin) methylase family protein, encoded by LMRG_02412
- S-adenosyl-L-methionine + rRNA <=> S-adenosyl-L-homocysteine + rRNA containing N2-methylguanine (EC 2.1.1.52; RRNA-GUANINE-N2--METHYLTRANSFERASE-RXN)
   enzyme: FIG077021: Ribosomal RNA small subunit methyltransferase C (EC 2.1.1.52), encoded by LMRG_02653
- a tRNA + S-adenosyl-L-methionine <=> S-adenosyl-L-homocysteine + tRNA containing N1-methylguanine (EC 2.1.1.31; TRNA-GUANINE-N1--METHYLTRANSFERASE-RXN)
   enzyme: FIG000230: tRNA (Guanine37-N1) -methyltransferase (EC 2.1.1.31), encoded by LMRG_02816
- guanine46 in tRNA + S-adenosyl-L-methionine <=> N7-methylguanine46 in tRNA + S-adenosyl-L-homocysteine (EC 2.1.1.33; TRNA-GUANINE-N7--METHYLTRANSFERASE-RXN)
   enzyme: FIG002733: tRNA (guanine46-N7-)-methyltransferase (EC 2.1.1.33), encoded by LMRG_01351
- a tRNA + S-adenosyl-L-methionine <=> S-adenosyl-L-homocysteine + a 5-methylaminomethyl-2-thiouridine in tRNA (EC 2.1.1.61; 2.1.1.61-RXN)
   enzyme: FIG000626: tRNA (5-methylaminomethyl-2-thiouridylate)-methyltransferase (EC 2.1.1.61), encoded by LMRG_01458
- 10-formyl-tetrahydrofolate + an L-methionyl-[initiator tRNAmet] <=> tetrahydrofolate + an N-formyl-L-methionyl-[initiator tRNAmet] (EC 2.1.2.9; METHIONYL-TRNA-FORMYLTRANSFERASE-RXN)
   enzyme: Methionyl-tRNA formyltransferase (EC 2.1.2.9), encoded by LMRG_00970
- a [protein]-L-glutamate + S-adenosyl-L-methionine => S-adenosyl-L-homocysteine + a [protein]-L-glutamate-O5-methyl-ester (EC 2.1.1.80; CHER-RXN)
   enzyme: Chemotaxis protein methyltransferase, encoded by cheR (LMRG_00371)
